Caption: Potential mechanisms of electromagnetic field regulation on neural stem cells. Ca2+ and CREB might be the hinge of effects, because of a lack of excitability of NSCs, and according to the Faraday effects, a possible mechanism could be that the MFs facilitate the exchange of intracellular and extracellular ions through these long-term opened ion channels and upregulate the expression of voltage-gated Ca2+ channels (VGCCs) or TRPC1 result in a current and potential difference of NSCs, Ca2+ flood into from extracellular matrix or endoplasmic reticulum through the voltage-dependent channel or the force of MF itself; on the one hand, intracellular Ca2+ stimulates phosphorylation of transcription factor CREB activating the CREB signaling pathway, pCREB recruits more CBP, and p300 initiates the transcriptional machinery, including histone acetyltransferase. Alternatively, calcium or other ELFEF-activated signals could induce histone modifications and chromatin unravelling, leading to the pCREB binding and the start of transcription. On the other hand, the pCREB is able to bind to the promoter of a series of miRNAs to modulate their expression. In addition, CREB itself as well as the epigenetics mechanisms could affect the expression of BDNF which plays a critical role in the activities of NSCs.
Paper: Electromagnetic Fields for the Regulation of Neural Stem Cells. Mengchu Cui, et al. Stem Cells Int. 2017;2017:9898439. PMC5592400, F2
Pathway figure: Mechanisms of electromagnetic field regulation on neural stem cells
